OR6F1: pathway-derived functional interactions
Reactome functional interaction network. Organism: Homo sapiens.

- OR6F1 is functionally linked, without direction, to [same complex, shared input] GNAL, GNB1, GNG13.